Measured equilibrium constants and enthalpies of enzyme-catalysed reactions
ATP(aq) + H2O(l) = ADP(aq) + orthophosphate(aq)
  Fagan M.H.; Dewey T.G.; J. Biol. Chem.; 260 6147 (1985). Method: spectrophotometry. Buffer: Mops (0.050 mol dm-3).
  - K' 40000, T 295.15 K, pH 7, rating C

Thermodynamics of the reactions of Ca2+-transporting ATPase (EC 3.6.1.38), NIST TECRDB.